Cntnap2 mouse
GO-CAM causal activity model. Organism: Mus musculus.

Activities:
1. activity of Cntnap2 [PMID 26273832]
   part of: locomotory behavior [PMID 26273832]; walking behavior [PMID 26273832]; social behavior [PMID 26273832]; learning [PMID 26273832]; neuromuscular process controlling posture [PMID 26273832]; multicellular organism growth [PMID 26273832]; motor behavior [PMID 26273832]; response to odorant (part of vocalization behavior) [PMID 26273832]

2. activity of Cntnap2 [PMID 31874168]
   part of: behavioral response to pain [PMID 31874168]; negative regulation of phosphatidylinositol 3-kinase/protein kinase B signal transduction (occurs in dorsal root ganglion) [PMID 31874168]; TOR signaling (occurs in dorsal root ganglion) [PMID 31874168]; response to heat [PMID 31874168]; inflammatory response [PMID 31874168]; neuronal action potential [PMID 31874168]; response to metformin [PMID 31874168]

3. activity of Cntnap2 [PMID 32675284]
   occurs in: postsynapse [PMID 32675284]
   part of: cerebellar Purkinje cell layer morphogenesis (part of cerebellum development) [PMID 32675284]; intracellular signal transduction [PMID 32675284]; motor behavior (part of cerebellum development) [PMID 32675284]; cerebellum development [PMID 32675284]; ERK1 and ERK2 cascade [PMID 32675284]

4. activity of Cntnap2 [PMID 32675284]
   occurs in: presynapse [PMID 32675284]
   part of: cerebellar Purkinje cell layer morphogenesis (part of cerebellum development) [PMID 32675284]; intracellular signal transduction [PMID 32675284]; motor behavior (part of cerebellum development) [PMID 32675284]; cerebellum development [PMID 32675284]; ERK1 and ERK2 cascade [PMID 32675284]

5. activity of Cntnap2 [PMID 32675284]
   occurs in: cerebellar granule cell to Purkinje cell synapse [PMID 32675284]
   part of: cerebellar Purkinje cell layer morphogenesis (part of cerebellum development) [PMID 32675284]; intracellular signal transduction [PMID 32675284]; motor behavior (part of cerebellum development) [PMID 32675284]; cerebellum development [PMID 32675284]; ERK1 and ERK2 cascade [PMID 32675284]

6. activity of Cntnap2 [PMID 23074245]
   occurs in: pyramidal neuron [PMID 23074245]
   part of: dendrite arborization [PMID 23074245]; dendritic spine development [PMID 23074245]; excitatory synapse assembly [PMID 23074245]; inhibitory synapse assembly [PMID 23074245]; chemical synaptic transmission [PMID 23074245]

7. activity of Cntnap2 [PMID 31391512]
   part of: response to xenobiotic stimulus (part of social behavior; part of neuromuscular process; part of excitatory chemical synaptic transmission (occurs in pyramidal neuron)) [PMID 31391512]; grooming behavior [PMID 31391512]; locomotory behavior [PMID 31391512]; neuromuscular process [PMID 31391512]; excitatory chemical synaptic transmission (occurs in pyramidal neuron) [PMID 31391512]

8. activity of Cntnap2 [PMID 31141683]
   part of: dendritic spine organization (part of dendritic spine maintenance (occurs in pyramidal neuron); occurs in pyramidal neuron) [PMID 31141683]; excitatory chemical synaptic transmission (part of action potential initiation (occurs in neuron); occurs in pyramidal neuron) [PMID 31141683]; inhibitory chemical synaptic transmission (part of action potential initiation (occurs in neuron); occurs in pyramidal neuron) [PMID 31141683]; inhibitory synapse assembly (part of maintenance of synapse structure (occurs in pyramidal neuron); occurs in pyramidal neuron) [PMID 31141683]; excitatory synapse assembly (part of maintenance of synapse structure (occurs in pyramidal neuron); occurs in pyramidal neuron) [PMID 31141683]

9. activity of Cntnap2 [PMID 30816216]
   part of: negative regulation of phosphatidylinositol 3-kinase/protein kinase B signal transduction (part of social behavior) [PMID 30816216]; TOR signaling (part of social behavior) [PMID 30816216]; gene expression [PMID 30816216]; motor behavior [PMID 30816216]; rhythmic behavior [PMID 30816216]

10. activity of Mtor [PMID 31874168]
   part of: behavioral response to pain [PMID 31874168]; response to heat [PMID 31874168]; inflammatory response [PMID 31874168]; neuronal action potential [PMID 31874168]

11. activity of Cntnap2 [PMID 29429934]
   part of: response to mechanical stimulus (part of response to pain) [PMID 29429934]; response to heat (part of response to pain) [PMID 29429934]; transmission of nerve impulse (occurs in spinal cord dorsal horn) [PMID 29429934]; gene expression (part of transmission of nerve impulse (occurs in dorsal root ganglion); input Kcna5) [PMID 29429934]

12. activity of Akt1 [PMID 31874168]
   part of: behavioral response to pain [PMID 31874168]; response to heat [PMID 31874168]; inflammatory response [PMID 31874168]

13. activity of Cntnap2 [PMID 28184409]
   part of: transmission of nerve impulse (part of social behavior; occurs in prefrontal cortex) [PMID 28184409]; transmission of nerve impulse (part of social behavior; occurs in retrosplenial cortex) [PMID 28184409]; transmission of nerve impulse (part of social behavior; occurs in cingulate cortex) [PMID 28184409]

14. activity of Cntnap2 [PMID 28370195]
   part of: axonogenesis (part of neuromuscular junction development, skeletal muscle fiber (part of neuromuscular process)) [PMID 28370195]; postsynaptic density organization [PMID 28370195]; mitochondrion organization [PMID 28370195]

15. activity of Cntnap1 [PMID 28370195]
   part of: axonogenesis (part of neuromuscular junction development, skeletal muscle fiber (part of neuromuscular process)) [PMID 28370195]; postsynaptic density organization [PMID 28370195]; mitochondrion organization [PMID 28370195]

16. activity of Foxp2 [PMID 22133810]
   occurs in: nucleus [PMID 22133810]
   part of: cerebellar Purkinje cell differentiation (part of vocalization behavior) [PMID 22133810]; gene expression (input Cntnap2) [PMID 22133810]

17. activity of Cntnap1 [PMID 16687515]
   part of: paranodal junction assembly [PMID 16687515]; protein localization to paranode region of axon (input Ank2) [PMID 16687515]; paranodal junction maintenance [PMID 16687515]

18. activity of Cntnap2 [PMID 32889171]
   part of: response to hormone (part of locomotor rhythm; part of grooming behavior) [PMID 32889171]; response to light intensity (part of circadian sleep/wake cycle; part of locomotor rhythm; part of grooming behavior; part of social behavior) [PMID 32889171]

19. activity of Cntnap2 [PMID 32958923]
   part of: social behavior [PMID 32958923]; response to xenobiotic stimulus (part of social behavior) [PMID 32958923]

20. protein binding, enabled by Cntnap2 [PMID 32675284]
   occurs in: synapse [PMID 32675284]
   part of: cell morphogenesis [PMID 32675284]

21. protein binding, enabled by Itpr1 [PMID 32675284]
   occurs in: synapse [PMID 32675284]
   part of: cell morphogenesis [PMID 32675284]

22. protein domain specific binding, enabled by Itpr1 [PMID 32675284]
   occurs in: synapse [PMID 32675284]
   part of: cell morphogenesis [PMID 32675284]
   JXM domain

23. activity of Cntnap2 [PMID 31853066]
   occurs in: somatosensory cortex [PMID 31853066]
   part of: response to interleukin-17 (part of social behavior) [PMID 31853066]
   somatosensory cortex dysgranular zone (S1DZ)

24. activity of Fmr1 [PMID 31853066]
   occurs in: somatosensory cortex [PMID 31853066]
   part of: response to interleukin-17 (part of social behavior) [PMID 31853066]
   somatosensory cortex dysgranular zone (S1DZ)

25. activity of Shank3 [PMID 31853066]
   occurs in: somatosensory cortex [PMID 31853066]
   part of: response to interleukin-17 (part of social behavior) [PMID 31853066]
   somatosensory cortex dysgranular zone (S1DZ)

26. activity of Cntnap2 [PMID 29300891]
   part of: clustering of voltage-gated potassium channels (part of neuronal action potential (part of excitatory postsynaptic potential (occurs in pyramidal neuron)); occurs in corpus callosum) [PMID 29300891]; central nervous system myelination (part of neuronal action potential (part of excitatory postsynaptic potential (occurs in pyramidal neuron)); part of motor behavior; part of grooming behavior; occurs in gray matter) [PMID 29300891]

27. activity of Cntnap2 [PMID 30679017]
   part of: excitatory chemical synaptic transmission (occurs in somatosensory cortex) [PMID 30679017]; inhibitory chemical synaptic transmission (occurs in somatosensory cortex) [PMID 30679017]

28. activity of Fmr1 [PMID 30679017]
   part of: excitatory chemical synaptic transmission (occurs in somatosensory cortex) [PMID 30679017]; inhibitory chemical synaptic transmission (occurs in somatosensory cortex) [PMID 30679017]

29. activity of Pvalb [PMID 30679017]
   part of: excitatory chemical synaptic transmission (occurs in somatosensory cortex) [PMID 30679017]; inhibitory chemical synaptic transmission (occurs in somatosensory cortex) [PMID 30679017]

30. activity of Tsc2 [PMID 30679017]
   part of: excitatory chemical synaptic transmission (occurs in somatosensory cortex) [PMID 30679017]; inhibitory chemical synaptic transmission (occurs in somatosensory cortex) [PMID 30679017]

31. activity of Cntnap2 [PMID 28768803]
   part of: negative regulation of neuronal action potential (part of social behavior; part of locomotory behavior; occurs in prefrontal cortex) [PMID 28768803]; positive regulation of neuronal action potential (part of social behavior; part of locomotory behavior; occurs in prefrontal cortex) [PMID 28768803]

32. activity of Cntnap2 [PMID 27785461]
   part of: glial cell proliferation (occurs in hippocampus) [PMID 27785461]; neural precursor cell proliferation (occurs in hippocampus) [PMID 27785461]

33. activity of Shank3 [PMID 27785461]
   part of: glial cell proliferation (occurs in hippocampus) [PMID 27785461]; neural precursor cell proliferation (occurs in hippocampus) [PMID 27785461]

34. PDZ domain binding, enabled by Gpr37 [PMID 25977097]
   occurs in: brain [PMID 25977097]
   part of: dendrite development [PMID 25977097]

35. protein binding, enabled by Mpdz [PMID 25977097]
   occurs in: brain [PMID 25977097]
   part of: dendrite development [PMID 25977097]

36. activity of Cntnap2 [PMID 22752552]
   part of: response to dietary excess (part of fat cell differentiation) [PMID 22752552]; intracellular protein localization [PMID 22752552]

37. activity of Cntn2 [PMID 22752552]
   part of: response to dietary excess (part of fat cell differentiation) [PMID 22752552]; reduction of food intake in response to dietary excess [PMID 22752552]

38. activity of Cntnap2 [PMID 32879327]
   part of: cell population proliferation (part of embryonic brain development (part of in utero embryonic development; occurs in cortical plate); acts on population of neuron) [PMID 32879327]

39. activity of Cntnap2 [PMID 31768051]
   part of: response to odorant (part of social behavior; part of neuronal action potential (occurs in prefrontal cortex)) [PMID 31768051]

40. activity of Cntn1 [PMID 31641127]
   part of: myelination (occurs in spinal cord) [PMID 31641127]

41. activity of Cntn1 [PMID 31641127]
   part of: myelination (occurs in spinal cord) [PMID 31641127]

42. activity of Cntn1 [PMID 31641127]
   part of: locomotory behavior [PMID 31641127]

43. activity of Mag [PMID 31641127]
   part of: myelination (occurs in spinal cord) [PMID 31641127]

44. activity of Mag [PMID 31641127]
   part of: myelination (occurs in optic nerve) [PMID 31641127]

45. activity of Mag [PMID 31641127]
   part of: myelination (occurs in optic nerve) [PMID 31641127]

46. activity of Mag [PMID 31641127]
   part of: myelination (occurs in optic nerve) [PMID 31641127]

47. activity of Mag [PMID 31641127]
   part of: myelination (occurs in optic nerve) [PMID 31641127]

48. activity of Cntn1 [PMID 31641127]
   part of: myelination (occurs in optic nerve) [PMID 31641127]

49. activity of Cntn1 [PMID 31641127]
   part of: central nervous system myelin formation (occurs in spinal cord) [PMID 31641127]

50. activity of Mag [PMID 31641127]
   part of: central nervous system myelin formation (occurs in spinal cord) [PMID 31641127]

51. activity of Cntnap1 [PMID 31641127]
   part of: myelination (occurs in optic nerve) [PMID 31641127]

52. activity of Cntnap1 [PMID 31641127]
   part of: myelination (occurs in optic nerve) [PMID 31641127]

53. activity of Cntnap2 [PMID 31641127]
   part of: myelination (occurs in optic nerve) [PMID 31641127]

54. activity of Cntnap2 [PMID 31641127]
   part of: myelination (occurs in optic nerve) [PMID 31641127]

55. activity of Cntnap2 [PMID 29028946]
   part of: cell population proliferation (occurs in pvalb GABAergic interneuron) [PMID 29028946]

56. activity of Cntnap2 [PMID 29028946]
   part of: cell population proliferation (occurs in pvalb GABAergic interneuron) [PMID 29028946]

57. activity of Cntnap2 [PMID 30116174]
   part of: gene expression (occurs in corpus striatum; input Pvalb; input Hcn4) [PMID 30116174]

58. activity of Pvalb [PMID 30116174]
   part of: gene expression (occurs in brain; input Kcnc1) [PMID 30116174]

59. activity of Shank3 [PMID 30116174]
   part of: gene expression (occurs in corpus striatum; input Hcn1) [PMID 30116174]

60. activity of Fmr1 [PMID 29901787]
   part of: transmission of nerve impulse (occurs in brain) [PMID 29901787]

61. activity of Cntnap2 [PMID 29901787]
   part of: transmission of nerve impulse (occurs in brain) [PMID 29901787]

62. activity of Cntnap3 [PMID 26389685]
   occurs in: perikaryon [PMID 26389685]

63. activity of Cntnap3 [PMID 26389685]
   occurs in: axon [PMID 26389685]

64. activity of Cntnap3 [PMID 26389685]
   occurs in: basal ganglia [PMID 26389685]

65. activity of Cntnap2 [PMID 28966979]
   part of: negative regulation of synaptic transmission, GABAergic (occurs in pyramidal neuron) [PMID 28966979]

66. activity of Cntnap2 [PMID 25951243]
   part of: dendritic spine development (part of maintenance of synapse structure) [PMID 25951243]

67. activity of Cntnap2 [PMID 25707359]
   occurs in: presynaptic active zone membrane [PMID 25707359]

68. activity of Cntnap2 [PMID 25707359]
   occurs in: plasma membrane raft [PMID 25707359]

69. activity of Cntnap2 [PMID 26647347]
   part of: response to odorant [PMID 26647347]

70. activity of Cntnap2 [PMID 26511255]
   part of: inhibitory chemical synaptic transmission (occurs in CA1 pyramidal cell layer) [PMID 26511255]

71. activity of Cntnap2 [PMID 26158416]
   part of: associative learning [PMID 26158416]

72. activity of Mecp2 [PMID 26158416]
   part of: associative learning [PMID 26158416]

73. activity of Rapgef3 [PMID 26158416]
   part of: associative learning [PMID 26158416]

74. activity of Tsc1 [PMID 26158416]
   part of: associative learning [PMID 26158416]

75. activity of Shank3 [PMID 26158416]
   part of: associative learning [PMID 26158416]

76. PDZ domain binding, enabled by Cntnap2 [PMID 25977097]
   occurs in: brain [PMID 25977097]

77. activity of Mpdz [PMID 25977097]
   part of: intracellular protein transport (input Gpr37) [PMID 25977097]

78. activity of Gpr37 [PMID 25977097]
   occurs in: cell surface [PMID 25977097]

79. activity of Mpdz [PMID 25977097]
   occurs in: synapse [PMID 25977097]

80. activity of Cntnap2 [PMID 25977097]
   occurs in: synapse [PMID 25977097]

81. activity of Gpr37 [PMID 25977097]
   occurs in: synapse [PMID 25977097]

82. activity of Cntnap2 [PMID 22133810]
   occurs in: neuronal cell body [PMID 22133810]

83. activity of Epb41l3 [PMID 21632923]
   part of: paranodal junction maintenance (occurs in peripheral nervous system) [PMID 21632923]

84. activity of Epb41l3 [PMID 21632923]
   part of: protein localization to paranode region of axon (occurs in peripheral nervous system; input Cntnap1) [PMID 21632923]

85. activity of Epb41l3 [PMID 21632923]
   part of: protein localization to paranode region of axon (occurs in central nervous system; input Cntnap1) [PMID 21632923]

86. activity of Epb41l3 [PMID 21632923]
   part of: paranodal junction maintenance (occurs in central nervous system) [PMID 21632923]

87. activity of Epb41l3 [PMID 21632923]
   part of: axon development [PMID 21632923]

88. activity of Epb41l3 [PMID 21632923]
   part of: protein localization to juxtaparanode region of axon (input Kcna1; input Kcna2; input Cntnap2) [PMID 21632923]

89. protein binding, enabled by Epb41l3 [PMID 21632923]
   occurs in: spinal cord [PMID 21632923]

90. protein binding, enabled by Cntnap1 [PMID 21632923]
   occurs in: spinal cord [PMID 21632923]

91. protein binding, enabled by Cntnap2 [PMID 21632923]
   occurs in: spinal cord [PMID 21632923]

92. protein binding, enabled by Kcna2 [PMID 21632923]
   occurs in: spinal cord [PMID 21632923]

93. activity of Dlg2 [PMID 18509034]
   occurs in: axon initial segment [PMID 18509034]

94. activity of Kcna1 [PMID 18509034]
   occurs in: axon initial segment [PMID 18509034]

95. activity of Kcna2 [PMID 18509034]
   occurs in: axon initial segment [PMID 18509034]

96. activity of Kcna4 [PMID 18509034]
   occurs in: axon initial segment [PMID 18509034]

97. activity of Kcnab2 [PMID 18509034]
   occurs in: axon initial segment [PMID 18509034]

98. activity of Cntnap2 [PMID 18509034]
   occurs in: axon initial segment [PMID 18509034]

99. activity of Cntn2 [PMID 18509034]
   occurs in: axon initial segment [PMID 18509034]

100. activity of Dlg2 [PMID 18509034]
   part of: clustering of voltage-gated potassium channels [PMID 18509034]

101. activity of Dlg2 [PMID 18509034]
   part of: clustering of voltage-gated potassium channels (occurs in axon initial segment) [PMID 18509034]

102. activity of Dlg2 [PMID 18509034]
   part of: clustering of voltage-gated potassium channels (occurs in axon initial segment) [PMID 18509034]

103. activity of Ank2 [PMID 16687515]
   occurs in: paranodal junction [PMID 16687515]

104. activity of Sptan1 [PMID 16687515]
   occurs in: paranodal junction [PMID 16687515]

105. activity of Sptbn2 [PMID 16687515]
   occurs in: paranodal junction [PMID 16687515]

106. activity of Sptbn4 [PMID 16687515]
   part of: intracellular protein localization (occurs in node of Ranvier; input Sptbn2) [PMID 16687515]

107. protein binding, enabled by Cntnap2 [PMID 25707359]

108. protein binding, enabled by Adam22 [PMID 25707359]

109. protein binding, enabled by Lgi1 [PMID 25707359]

110. protein binding, enabled by Dlg4 [PMID 25707359]

111. protein binding, enabled by Kcna1 [PMID 25707359]

112. protein binding, enabled by Kcnab2 [PMID 25707359]

113. protein binding, enabled by Adam23 [PMID 25707359]

114. protein binding, enabled by Mpp3 [PMID 25707359]

115. protein binding, enabled by Kcna2 [PMID 25707359]

116. protein binding, enabled by Ckmt1 [PMID 25707359]

117. protein binding, enabled by Adam11 [PMID 25707359]

118. protein binding, enabled by Dlg1 [PMID 25707359]

119. protein binding, enabled by Cntn2 [PMID 25707359]

120. protein binding, enabled by Kcnab1 [PMID 25707359]

121. protein binding, enabled by Kcna6 [PMID 25707359]

122. protein binding, enabled by Lgi2 [PMID 25707359]

123. protein binding, enabled by Lgi3 [PMID 25707359]

124. protein binding, enabled by Lgi4 [PMID 25707359]

125. protein binding, enabled by Mpp2 [PMID 25707359]

126. protein binding, enabled by Tpi1 [PMID 25707359]
Other statements:
- Cntnap2 (located in juxtaparanode region of axon) [PMID 29300891]

Gene products: Adam11, Adam22, Adam23, Akt1, Ank2, Ckmt1, Cntn1, Cntn2, Cntnap1, Cntnap2, Cntnap3, Dlg1, Dlg2, Dlg4, Epb41l3, Fmr1, Foxp2, Gpr37, Hcn1, Hcn4, Itpr1, Kcna1, Kcna2, Kcna4, Kcna5, Kcna6, Kcnab1, Kcnab2, Kcnc1, Lgi1, Lgi2, Lgi3, Lgi4, Mag, Mecp2, Mpdz, Mpp2, Mpp3, Mtor, Pvalb, Rapgef3, Shank3, Sptan1, Sptbn2, Sptbn4, Tpi1, Tsc1, Tsc2